MNXR184462: pullulanase

Reaction: a large-branched glucan + H2O = 2 a long-linear alpha-D-glucan
Not balanced or not checked.
EC numbers: 3.2.1.41 (pullulanase)

The same reaction in each source database:
- ModelSEED rxn42173: H2O + Large-branched-glucans = 2 Long-linear-glucans
